Regulon: MetJ regulon
Species: Actinobacillus succinogenes 130Z
Database: RegPrecise 3
Biological process: Methionine metabolism; Methionine biosynthesis
Effector: S-adenosylmethionine
Regulator family: MetJ
Regulator locus tag: Asuc_0407
Regulog: MetJ - Pasteurellales
Regulator type: Transcription factor
Regulation mode: repressor
Size: 6 genes in 4 operons
Method: comparative genomics reconstruction; positions are relative to the first gene's start codon

Regulated operons:
Operon metX
  Site: AGCCGTTT-(0)-AGACGTCT at -100 (score 8.2)
  metX (Asuc_1733): Homoserine O-acetyltransferase (EC 2.3.1.31)
Operon metN-metI-metQ
  Site: AGCCATAT-(0)-AGCCGTCT at -51 (score 7.1)
  metN (Asuc_0032): Methionine ABC transporter ATP-binding protein
  metI (Asuc_0033): Methionine ABC transporter permease protein
  metQ (Asuc_0034): Methionine ABC transporter substrate-binding protein
Operon metK
  Site: GGCCGTCT-(0)-AAACGGCT at -38 (score 6.8)
  metK (Asuc_0835): S-adenosylmethionine synthetase (EC 2.5.1.6)
Operon metJ
  Site: GGCAGTCC-(0)-ATACGTCC at -80 (score 5.3)
  metJ (Asuc_0407): S-adenosylmethionine-responsive transcriptional repressor MetJ
